PPP1R15A
Type: protein
Organism: Homo sapiens
Identifier: O75807
Protein name: Protein phosphatase 1 regulatory subunit 15A

Targets:
PPP1R15A up-regulates the activity of PPP1CA by binding. PMID 11381086
PPP1R15A up-regulates the activity of PPP1CC by binding. PMID 27629041
PPP1R15A up-regulates PPP1CC by binding. PMID 14718519
PPP1R15A up-regulates PPP1CC by relocalization. PMID 14718519